Ortholog: CDP-4-dehydro-6-deoxyglucose reductase, E1
KEGG ortholog K12452
Symbol: ascC, ddhC, rfbH
EC: 1.17.1.1

## Reactions catalysed
CDP-4-dehydro-3,6-dideoxy-D-glucose + NAD+ + H2O <=> CDP-4-dehydro-6-deoxy-D-glucose + NADH + H+ (R03391)
CDP-4-dehydro-3,6-dideoxy-D-glucose + NADP+ + H2O <=> CDP-4-dehydro-6-deoxy-D-glucose + NADPH + H+ (R03392)

## Pathways
O-Antigen nucleotide sugar biosynthesis (map00541)
Metabolic pathways (map01100)
Biosynthesis of nucleotide sugars (map01250)

## Modules
CDP-Tyv biosynthesis, Glc-1P => CDP-Par => CDP-Tyv (M01029)
CDP-Abe biosynthesis, Glc-1P => CDP-Abe (M01030)
CDP-Asc biosynthesis, Glc-1P => CDP-Asc (M01031)

## Functional classification
Enzymes > 1. Oxidoreductases > 1.17  Acting on CH or CH2 groups > 1.17.1  With NAD+ or NADP+ as acceptor > 1.17.1.1  CDP-4-dehydro-6-deoxyglucose reductase

## Cross-references
COG: COG0399
GO: 0047099

## References
Wyk P and Reeves P. Identification and sequence of the gene for abequose synthase, which confers antigenic specificity on group B salmonellae: homology with galactose epimerase. J Bacteriol 171:5687-93 (1989) PMID:2793832
